Integrin signaling

Organism: Homo sapiens
Source: Reactome R-HSA-354192

Integrins are a major family of cell surface receptors that modulate cell adhesion, migration, proliferation and survival through interaction with the extracellular matrix (ECM) and the actin cytoskeleton. Integrins are type 1 transmembrane proteins that exist at the cell surface as heterodimers of alpha and beta subunits, of which there are 18 and 8 different isoforms, respectively, in human cells. In addition to their mechanical role in mediating contact between the ECM and the cytoskeleton, integrins also modulate intracellular signaling pathways governing cytoskeletal rearrangements and pro-survival and mitogenic signaling (reviewed in Hehlgans et al, 2007; Harburger and Calderwood, 2009; Ata and Antonescu, 2017).
In this pathway, we describe signaling through integrin alphaIIb beta3 as a representative example.
At the sites of vascular injury bioactive molecules such as thrombin, ADP, collagen, fibrinogen and thrombospondin are generated, secreted or exposed. These stimuli activate platelets, converting the major platelet integrin alphaIIbbeta3 from a resting state to an active conformation, in a process termed integrin priming or 'inside-out signalling'. Integrin activation refers to the change required to enhance ligand-binding activity. The activated alphaIIbbeta3 interacts with the fibrinogen and links platelets together in an aggregate to form a platelet plug. AlphaIIbbeta3 bound to fibrin generates more intracellular signals (outside-in signalling), causing further platelet activation and platelet-plug retraction.
In the resting state the alpha and beta tails are close together. This interaction keeps the membrane proximal regions in a bent conformation that maintains alphaIIbbeta3 in a low affinity state.
Integrin alphaIIbbeta3 is released from its inactive state by interaction with the protein talin. Talin interacts with the beta3 cytoplasmic domain and disrupts the salt bridge between the alpha and beta chains. This separation in the cytoplasmic regions triggers the conformational change in the extracellular domain that increases its affinity to fibrinogen.
Much of talin exists in an inactive cytosolic pool, and the Rap1 interacting adaptor molecule (RIAM) is implicated in talin activation and translocation to beta3 integrin cytoplasmic domain.
Evidence (PubMed): 10605720, 17624957, 15205259, 17084981, 10508650, 19118207, 14754902, 16102042, 28106780

Parent pathway: Platelet Aggregation (Plug Formation); Signaling Pathways
Sub-pathways:
- GRB2:SOS provides linkage to MAPK signaling for Integrins
- p130Cas linkage to MAPK signaling for integrins

Steps in order:

1. Activation of Rap1 by cytosolic GEFs
GTP [cytosol] + RAP1:GDP [plasma membrane] -> GDP [cytosol] + RAP1:GTP [plasma membrane]
Catalyst: CalDAG-GEFs:DAG:Ca2+ [plasma membrane], guanyl-nucleotide exchange factor activity
Signals from agonist receptors (such as GPVI) trigger the production of PIP3, DAG, cAMP and elevated Ca++ levels. This leads to the activation and translocation of active Rap1-GTP to the plasma membrane. Rap-GEFs stimulate the replacement of GDP for GTP, activating Rap1. Several Rap1 GEFs have been identified enabling Rap1 to respond to diverse stimuli. CalDAG-GEFs activate Rap1 in response to calcium and DAG, downstream of Phospholipase C. EPAC (exchange proteins directly activated by cAMP) GEFs are activated by binding cAMP.
Where:
  RAP1:GDP = complex of RAP1, GDP
  RAP1 = any of RAP1A, RAP1B
  RAP1:GTP = complex of RAP1, GTP
  CalDAG-GEFs:DAG:Ca2+ = complex of Ca2+, DAG, CalDAG-GEFs
  DAG = 1,2-diacyl-sn-glycerol
  CalDAG-GEFs = any of RASGRP2, RASGRP1
Evidence (PubMed): 15334074, 16076873, 12585966, 15469846, 16757337
Follows, from another pathway: Calcium and Diacylglycerol activate CalDAG-GEFs (RasGRPs) (in Effects of PIP2 hydrolysis)
Next: step 3
Leads on, in another pathway, to: Rap1 sequesters Raf1 to inhibit ERK cascade (in Rap1 signalling); Rap1 signal termination by Rap1GAPs (in Rap1 signalling)

2. Activation of Rap1 by membrane-associated GEFs
GTP [cytosol] + RAP1:GDP [plasma membrane] -> GDP [cytosol] + RAP1:GTP [plasma membrane]
Catalyst: Rap1 cAMP-GEFs [plasma membrane], guanyl-nucleotide exchange factor activity
Signals from agonist receptors (such as GPVI) trigger the production of PIP3, DAG, cAMP and elevated Ca++ levels. This leads to the activation and translocation of active Rap1-GTP to the plasma membrane. Rap-GEFs stimulate the replacement of GDP for GTP, activating Rap1. Several Rap1 GEFs have been identified enabling Rap1 to respond to diverse stimuli. CalDAG-GEFs activate Rap1 in response to calcium and DAG, downstream of Phospholipase C. EPAC (exchange proteins directly activated by cAMP) GEFs are activated by binding cAMP.
Where:
  Rap1 cAMP-GEFs = any of RAPGEF3, RAPGEF4
Evidence (PubMed): 15334074, 16076873, 12585966, 15469846, 16757337
Follows, from another pathway: Calcium and Diacylglycerol activate CalDAG-GEFs (RasGRPs) (in Effects of PIP2 hydrolysis); Activation of EPACs by cAMP (in Rap1 signalling)
Next: step 3
Leads on, in another pathway, to: Rap1 sequesters Raf1 to inhibit ERK cascade (in Rap1 signalling); Rap1 signal termination by Rap1GAPs (in Rap1 signalling)

3. Translocation of RIAM to plasma membrane
PIP2 [plasma membrane] + APBB1IP [cytosol] + RAP1:GTP [plasma membrane] -> Rap1-GTP:PIP2:RIAM [plasma membrane]
Upon the production of activated Rap1A at the plasma membrane, RIAM interacts with Rap1A-GTP with its N-ter RA domain, and with its C-ter PH domain it interacts with PIP2.
Where:
  PIP2 = 1-phosphatidyl-1D-myo-inositol 4,5-bisphosphate(5-)
  Rap1-GTP:PIP2:RIAM = complex of PIP2, APBB1IP, RAP1:GTP
Evidence (PubMed): 17624957, 18434644, 12585966, 15469846, 16757337
Next: step 4

4. Activation of Talin
TLN1 [cytosol] + Rap1-GTP:PIP2:RIAM [plasma membrane] -> Talin:RIAM complex [plasma membrane]
Talin is one of the major cytoskeletal proteins involved in integrin activation and linking the resulting focal adhesion (FA) with cytoskeleton. Talin comprises an N-ter head region and a flexible rod domain. The head region has the FERM domain (subdivided into F1, F2 and F3 subdomains), which has the binding sites for beta integrin cytoplasmic regions and actin binding sites close to the C-terminal rod domain.
Talin exists in closed inactive conformation, where the head region interacts with the rod domain masking the integrin binding sites. At the plasma membrane the RIAM bound to active Rap1 recruits talin to form the integrin activation complex. This interaction exposes the integrin-binding site in talin F3 domain leading to integrin activation.
Where:
  Talin:RIAM complex = complex of TLN1, Rap1-GTP:PIP2:RIAM
Evidence (PubMed): 17624957, 18434644, 12585966, 16102045
Next: step 5

5. Integrin alphaIIb beta3 activation
Integrin alphaIIb beta3:p-Y530-SRC:CSK + Talin:RIAM complex -> Integrin alphaIIb beta3:p-Y530-SRC:CSK:Talin:RIAM complex
Location: plasma membrane
The interaction between talin and integrin alphaIIb beta3 breaks the putative salt bridge between the alphaIIb (R995) and beta3 (D723) integrin chains and induces conformational changes in their external domains increasing their affinity for fibrinogen and other ECM ligands. Breaking of this salt bridge is necessary but not sufficient for full activation.
The Talin F3 subdomain of the FERM domain has a phosphotyrosine binding (PTB) domain fold. This domain interacts with the membrane-proximal (MP) region within the integrin beta3 chain. The primary function of this interaction is to provide an initial strong linkage between talin and integrin and this interaction holds the key to the molecular recognition required for activation. In platelets SRC kinase and its negative regulator CSK associates constitutively with integrin alphaIIbbeta3. SRC is involved in alphaIIbbeta3 dependent activation of SYK, and both SRC and SYK are required to initiate cytoskeletal events responsible for platelet spreading on fibrinogen.
Where:
  Integrin alphaIIb beta3:p-Y530-SRC:CSK = complex of p-Y530-SRC:CSK, αIIbβ3
  p-Y530-SRC:CSK = complex of CSK, p(Y530)-SRC
  p(Y530)-SRC: with O4'-phospho-L-tyrosine at 530, N-myristoylglycine at 2
  αIIbβ3 = complex of ITGA2B(32-1039), ITGB3
  Integrin alphaIIb beta3:p-Y530-SRC:CSK:Talin:RIAM complex = complex of Integrin alphaIIb beta3:p-Y530-SRC:CSK, Talin:RIAM complex
Evidence (PubMed): 17624957, 18434644, 17218263, 14754902, 10446041, 16102045, 11940607
Next: step 6, step 17

6. Interaction of integrin alphaIIb beta3 with Fibrinogen
Integrin alphaIIb beta3 ECM ligands [extracellular region] + Integrin binding divalent cations [extracellular region] + Integrin alphaIIb beta3:p-Y530-SRC:CSK:Talin:RIAM complex [plasma membrane] -> Focal complex [plasma membrane]
The overall shape of integrins is that of a globular 'head' supported by two rod like legs. The ligand-binding pocket is formed by the combination of A-domain or beta-I domain on the beta3 subunit and the putative beta-propeller fold on the alphaIIb subunit in the head regions. The binding of ligand to integrin is also dependent on divalent cations (usually Mn++ or Mg++or Ca++). A conserved motif, the metal ion-dependant adhesion site (MIDAS) is located in the alpha and the beta chains that coordinate the divalent cation at the top of the domain.
Active integrin alphaIIb beta3 interacts with a variety of plasma proteins such as fibrinogen, vWF, thrombin, thrombospondin, and fibronectin. The ability of alphaIIbbeta3 to bind fibrinogen plays a crucial role in platelet aggregation and hemostasis. Most of these matrix proteins have integrin binding sites of 3-6 amino acids length, of which the best known are the 'RGD' and 'KGD' motifs. The alpha and beta integrin subunits are both required for ligand binding.
Where:
  Integrin alphaIIb beta3 ECM ligands = any of fibrin monomer, FN1(32-2477), VWF(23-763)
  fibrin monomer = complex of 2 FGA, 2 FGB, 2 FGG
  Integrin binding divalent cations = any of Ca2+, Mn2+, Mg2+
  Focal complex = complex of Integrin alphaIIb beta3 ECM ligands, Integrin binding divalent cations, Integrin alphaIIb beta3:p-Y530-SRC:CSK:Talin:RIAM complex
Evidence (PubMed): 16040750, 10508650, 14754902, 10446041, 11468358
Next: step 7

7. Clustering of Integrin alphaIIb beta3 complexes
Focal complex + Integrin alphaIIb beta3:p-Y530-SRC:CSK -> Talin:RIAM complex:ECM ligands: 2X(Integrin alphaIIb beta3:p(Y530)-SRC:CSK)
Location: plasma membrane
The fibrinogen-bound integrin alphaIIb beta3 clusters platelets together to form a platelet plug and generates intracellular signals (outside-in) causing further platelet activation and platelet plug retraction.
Intracellular integrin alphaIIb beta3 clustering brings SRCs bound to integrin beta3 chains into proximity. SRC associates constitutively with integrin alphaIIb beta3. In unstimulated cells this SRC is inactive, auto-inhibited by an internal interaction between phosphorylated Y530 and the SH2 domain. CSK is selective for the Y530 residue and prevents access to SRC of PTP1B, a protein tyrosine phosphatase that is capable of de-phosphorylating Y530.
Where:
  Talin:RIAM complex:ECM ligands: 2X(Integrin alphaIIb beta3:p(Y530)-SRC:CSK) = complex of 2 Integrin alphaIIb beta3:p-Y530-SRC:CSK, Talin:RIAM complex, Integrin alphaIIb beta3 ECM ligands, Integrin binding divalent cations
Evidence (PubMed): 10508650, 16005629, 15157149
Next: step 8

8. Release of CSK from SRC
Talin:RIAM complex:ECM ligands: 2X(Integrin alphaIIb beta3:p(Y530)-SRC:CSK) [plasma membrane] -> 2 CSK [cytosol] + Talin:RIAM complex:ECM ligands: 2X(Integrin alphaIIb beta3:Inactive (p-Y530)-SRC) [plasma membrane]
CSK bound to integrin alphaIIb beta3 negatively regulates SRC by phosphorylating the Tyr-530. Platelet adhesion to fibrinogen causes the disassociation of CSK from alphaIIb beta3 complex.
Where:
  Talin:RIAM complex:ECM ligands: 2X(Integrin alphaIIb beta3:Inactive (p-Y530)-SRC) = complex of Talin:RIAM complex, Integrin alphaIIb beta3 ECM ligands, Integrin binding divalent cations, 2 Integrin alphaIIb beta3:Inactive (p-Y530)-SRC
  Integrin alphaIIb beta3:Inactive (p-Y530)-SRC = complex of p(Y530)-SRC, αIIbβ3
Evidence (PubMed): 1722201, 16005629, 11940607
Next: step 9

9. Dephosphorylation of inactive SRC by PTPB1
2 H2O [cytosol] + Talin:RIAM complex:ECM ligands: 2X(Integrin alphaIIb beta3:Inactive (p-Y530)-SRC) [plasma membrane] -> Talin:RIAM complex:ECM ligands: 2X(Integrin alphaIIb beta3:SRC) [plasma membrane] + 2 Pi [cytosol]
Catalyst: PTPN1 [cytosol], protein tyrosine phosphatase activity (EC 3.1.3.48)
The integrin alphaIIb beta3:Inactive SRC complex recruits PTP1B protein tyrosine phosphatase resulting in the dephosphorylation of SRC tyrosine 530. The phosphorylated tail of SRC tail interacts with the SH2 domain thereby repressing kinase activity; removal of phosphorylation activates SRC kinase activity.
Where:
  Talin:RIAM complex:ECM ligands: 2X(Integrin alphaIIb beta3:SRC) = complex of Talin:RIAM complex, Integrin alphaIIb beta3 ECM ligands, 2 Integrin alphaIIb beta3:SRC, Integrin binding divalent cations
  Integrin alphaIIb beta3:SRC = complex of MyrG-SRC, αIIbβ3
  MyrG-SRC: with N-myristoylglycine at 2
Evidence (PubMed): 7532003, 16005629, 16115959
Next: step 10

10. Autophosphorylation of SRC
Talin:RIAM complex:ECM ligands: 2X(Integrin alphaIIb beta3:SRC) [plasma membrane] + 2 ATP [cytosol] -> 2 ADP [cytosol] + Talin:RIAM complex:ECM ligands:2X(Integrin alphaIIb beta3:Active p-Y419-SRC) [plasma membrane]
Catalyst: SRC-1 [cytosol], protein tyrosine kinase activity (active unit: p-Y419-SRC(2-536) {O4'-phospho-L-tyrosine at 419}) (EC 2.7.10.2)
Clustering of Integrin alphaIIb beta3 complexes results in the trans auto-phosphorylation of SRC tyrosine residue 419 (often referred to as 418 in the literature, as the initiating methionine is cleaved in the mature peptide) in SRC's kinase activation loop.
Where:
  Talin:RIAM complex:ECM ligands:2X(Integrin alphaIIb beta3:Active p-Y419-SRC) = complex of Talin:RIAM complex, Integrin alphaIIb beta3 ECM ligands, Integrin binding divalent cations, 2 Integrin alphaIIb beta3:Active (p-Y419)-SRC
  Integrin alphaIIb beta3:Active (p-Y419)-SRC = complex of MyrG-p-Y419-SRC, αIIbβ3
  MyrG-p-Y419-SRC: with N-myristoylglycine at 2, O4'-phospho-L-tyrosine at 419
Evidence (PubMed): 16005629
Next: step 14, step 11

11. Translocation of PTK2 to Focal complexes
Talin:RIAM complex:ECM ligands:2X(Integrin alphaIIb beta3:Active p-Y419-SRC) [plasma membrane] + PTK2 [cytosol] -> Talin:RIAM complex: ECM ligands:Integrin alphaIIb beta3:Active (p-Y419)- SRC:PTK2 [plasma membrane]
As integrins do not have an intrinsic catalytic activity, the signals initiated by the ECM-integrin interactions are transduced into cells through the integrin bound protein-tyrosine kinases. PTK2 (protein-tyrosine kinase 2, also known as Focal adhesion kinase 1; FADK1, FAK) is one of the protein tyrosine kinases that plays a prominent role in integrin signaling. PTK2 has been implicated in controlling cell motility and transmitting a cell survival signal from ECM.
PTK2 is recruited to sites of integrin clustering by directly binding to integrin associated c-Src.
Where:
  Talin:RIAM complex: ECM ligands:Integrin alphaIIb beta3:Active (p-Y419)- SRC:PTK2 = complex of Talin:RIAM complex:ECM ligands:2X(Integrin alphaIIb beta3:Active p-Y419-SRC), PTK2
Evidence (PubMed): 16919435, 16005629, 11476890
Next: step 12

12. Autophosphorylation of PTK2 at Y397
Talin:RIAM complex: ECM ligands:Integrin alphaIIb beta3:Active (p-Y419)- SRC:PTK2 [plasma membrane] + ATP [cytosol] -> ADP [cytosol] + Talin:RIAM complex:ECM ligands: alphaIIb beta3:Active p-Y419-SRC:pY397-PTK2 [plasma membrane]
Catalyst: Talin:RIAM complex: ECM ligands:Integrin alphaIIb beta3:Active (p-Y419)- SRC:PTK2 [plasma membrane], protein tyrosine kinase activity (active unit: PTK2) (EC 2.7.10.2)
The co-localization of PTK2/FAK with integrins in focal adhesions and the actin cytoskeleton is essential for the activation and phosphorylation of PTK2/FAK.
PTK2/FAK has six tyrosine phosphorylation sites and tyrosine 397 is the main auto-phosphorylation site present upstream of the kinase domain.
Where:
  Talin:RIAM complex:ECM ligands: alphaIIb beta3:Active p-Y419-SRC:pY397-PTK2 = complex of p-Y397-PTK2, Talin:RIAM complex:ECM ligands:2X(Integrin alphaIIb beta3:Active p-Y419-SRC)
  p-Y397-PTK2: with O4'-phospho-L-tyrosine at 397
Evidence (PubMed): 16919435, 11476890
Next: step 13

13. Phosphorylation of pPTK2 by SRC
Talin:RIAM complex:ECM ligands: alphaIIb beta3:Active p-Y419-SRC:pY397-PTK2 [plasma membrane] + 5 ATP [cytosol] -> Talin:RIAM complex:ECM ligands: Integrin alphaIIb beta3:Active (p-Y419)-SRC:p-6Y-PTK2 [plasma membrane] + 5 ADP [cytosol]
Catalyst: Talin:RIAM complex:ECM ligands: alphaIIb beta3:Active p-Y419-SRC:pY397-PTK2 [plasma membrane], protein tyrosine kinase activity (active unit: p-Y419-SRC(2-536) {O4'-phospho-L-tyrosine at 419}) (EC 2.7.10.2)
The recruitment of FADK1 to active SRC leads to the efficient tyrosine phosphorylation of multiple additional sites on FADK1. SRC trans-phosphorylates FADK1 within the kinase doman activation loop (Y576 and Y577) and within the FADK1 C-terminal domain (Y861 and Y925).
Where:
  Talin:RIAM complex:ECM ligands: Integrin alphaIIb beta3:Active (p-Y419)-SRC:p-6Y-PTK2 = complex of Talin:RIAM complex:ECM ligands:2X(Integrin alphaIIb beta3:Active p-Y419-SRC), p-6Y-PTK2
  p-6Y-PTK2: with O4'-phospho-L-tyrosine at 397, O4'-phospho-L-tyrosine at 576, O4'-phospho-L-tyrosine at 577, O4'-phospho-L-tyrosine at 861, O4'-phospho-L-tyrosine at 925, O4'-phospho-L-tyrosine at 407
Evidence (PubMed): 16919435, 11476890
Leads on, in another pathway, to: Recruitment of GRB2 to p-PTK2 (in GRB2:SOS provides linkage to MAPK signaling for Integrins); Recruitment of BCAR1 to PTK2 complex (in p130Cas linkage to MAPK signaling for integrins)

14. SYK binds to integrin alphaIIb beta3
2 SYK [cytosol] + Talin:RIAM complex:ECM ligands:2X(Integrin alphaIIb beta3:Active p-Y419-SRC) [plasma membrane] -> Talin:RIAM:ECM ligands:2X (Integrin alphaIIb beta3:Active (p-Y419)-SRC):SYK [plasma membrane]
Integrin alphaIIb beta3 'outside-in' signalling involves multiple proteins including SRC, SYK, SLP-76 and PLCgamma2. SRC is constitutively associated with the C-terminal tail of integrin beta 3. SYK is recruited to the beta3 tail and subsequently activated by SRC.
Where:
  Talin:RIAM:ECM ligands:2X (Integrin alphaIIb beta3:Active (p-Y419)-SRC):SYK = complex of 2 SYK, Talin:RIAM complex:ECM ligands:2X(Integrin alphaIIb beta3:Active p-Y419-SRC)
Evidence (PubMed): 15205259, 12171941, 9351824, 17055557, 11940607
Next: step 15

15. SYK activation by SRC
Talin:RIAM:ECM ligands:2X (Integrin alphaIIb beta3:Active (p-Y419)-SRC):SYK [plasma membrane] + 2 ATP [cytosol] -> 2 ADP [cytosol] + Talin:RIAM:ECM ligands:2X(Integrin alphaIIb beta3:Active (p-Y419)-SRC):p(Y)-SYK [plasma membrane]
Catalyst: Talin:RIAM:ECM ligands:2X (Integrin alphaIIb beta3:Active (p-Y419)-SRC):SYK [plasma membrane], protein tyrosine kinase activity (active unit: p-Y419-SRC(2-536) {O4'-phospho-L-tyrosine at 419}) (EC 2.7.10.2)
SYK activation in integrin signalling is associated with increased tyrosine phosphorylation. SYK activation and phosphorylation of SYK targets can be blocked by SRC inhibitors or expression of dominant negative SRC mutants.
Where:
  Talin:RIAM:ECM ligands:2X(Integrin alphaIIb beta3:Active (p-Y419)-SRC):p(Y)-SYK = complex of Talin:RIAM complex:ECM ligands:2X(Integrin alphaIIb beta3:Active p-Y419-SRC), 2 p-Y-SYK
  p-Y-SYK: with O4'-phospho-L-tyrosine
Evidence (PubMed): 9351824, 7513017, 7961845

16. Integrin alpha IIb beta3 T779 phosphorylation blocks SHC binding
αIIbβ3 -> Integrin alpha IIb p(T779)-beta 3
Location: plasma membrane
Catalyst: AKT1/PDK1, protein serine/threonine kinase activity (EC 2.7.11.-)
The binding of SHC to integrin alpha IIb beta 3 is blocked by phosphorylation of beta 3 at Thr-779, or by substitution of this residue for Asp. PDK1 and Akt1/PKB-alpha both specifically target Thr-779 in in vitro assays.
Where:
  Integrin alpha IIb p(T779)-beta 3 = complex of ITGA2B(32-1039), p-T779-ITGB3
  p-T779-ITGB3: with O-phospho-L-threonine at 779
  AKT1/PDK1 = any of p-T308,S473-AKT1, PDPK1
  p-T308,S473-AKT1: with O-phospho-L-threonine at 308, O-phospho-L-serine at 473
Evidence (PubMed): 10896934
Next: step 17

17. Activated integrin alphaIIb beta3 binds SHC1
Integrin alphaIIb beta3:p-Y530-SRC:CSK:Talin:RIAM complex [plasma membrane] + SHC1(1-583) [cytosol] -> Integrin alphaIIb beta 3:p(Y530)-SRC:CSK:Talin:RIAM complex:SHC [plasma membrane]
The beta 3 integrin cytoplasmic tail binds SH2-containing protein (SHC), an adapter in Ras signaling. Phosphorylation of Y785 may be necessary for binding; phosphorylation of T779 inhibits SHC binding. Mice expressing a mutated beta 3 where Y773 and Y785 have been mutated to F exhibit rebleeding from tail wounds and subtle defects in clot retraction and platelet aggregation.
Where:
  Integrin alphaIIb beta 3:p(Y530)-SRC:CSK:Talin:RIAM complex:SHC = complex of SHC1(1-583), Integrin alphaIIb beta3:p-Y530-SRC:CSK:Talin:RIAM complex
Evidence (PubMed): 10548108, 8631894, 10964917
Next: step 18

18. SHC1 bound to integrin alphaIIb beta3 is phosphorylated somehow
Integrin alphaIIb beta 3:p(Y530)-SRC:CSK:Talin:RIAM complex:SHC -> Integrin alpha IIb beta 3:p-Y530-SRC:CSK:Talin:RIAM complex:p-Y427-SHC
Location: plasma membrane
In a mechanism that is presumed to be analagous to signaling of SHC downstream of the insulin and TrkA receptors, SHC becomes phosphorylated and dissociates from the integrin alphaIIb beta3 complex.
Where:
  Integrin alpha IIb beta 3:p-Y530-SRC:CSK:Talin:RIAM complex:p-Y427-SHC = complex of p-Y427-SHC1, Integrin alphaIIb beta3:p-Y530-SRC:CSK:Talin:RIAM complex
  p-Y427-SHC1: with O4'-phospho-L-tyrosine at 427
Evidence (PubMed): 8755247, 10964917
Next: step 19

19. SHC1 dissociates from integrin alphaIIb beta3
Integrin alpha IIb beta 3:p-Y530-SRC:CSK:Talin:RIAM complex:p-Y427-SHC [plasma membrane] -> p-Y427-SHC1 [cytosol] + Integrin alphaIIb beta3:p-Y530-SRC:CSK:Talin:RIAM complex [plasma membrane]
In a mechanism that is presumed to be analagous to signaling of SHC downstream of the insulin and TrkA receptors, SHC becomes phosphorylated and dissociates from the integrin alphaIIb beta3 complex.
Evidence (PubMed): 8755247, 10964917

Members (sub-pathways included) (27): AKT1, APBB1IP, BCAR1, CRK, CSK, FGA, FGB, FGG, FN1, GRB2, ITGA2B, ITGB3, PDPK1, PTK2, PTPN1, RAP1A, RAP1B, RAPGEF3, RAPGEF4, RASGRP1, RASGRP2, SHC1, SOS1, SRC, SYK, TLN1, VWF